Bacilysin biosynthesis, prephenate => bacilysin
KEGG module M00787
Class: Pathway modules > Biosynthesis of other secondary metabolites > Biosynthesis of other antibiotics

Reaction steps:
1) Prephenate => 3-[(4R)-4-Hydroxycyclohexa-1,5-dien-1-yl]-2-oxopropanoate. Prephenate <=> 3-[(4R)-4-Hydroxycyclohexa-1,5-dien-1-yl]-2-oxopropanoate + CO2 (R10934, EC 4.1.1.100); catalysed by prephenate decarboxylase (bacA, K19546).
2) 3-[(4R)-4-Hydroxycyclohexa-1,5-dien-1-yl]-2-oxopropanoate => 3-[(1E,4R)-4-Hydroxycyclohex-2-en-1-ylidene]-2-oxopropanoate. 3-[(4R)-4-Hydroxycyclohexa-1,5-dien-1-yl]-2-oxopropanoate <=> 3-[(1E,4R)-4-Hydroxycyclohex-2-en-1-ylidene]-2-oxopropanoate (R11065, EC 5.3.3.19); catalysed by 3-[(4R)-4-hydroxycyclohexa-1,5-dien-1-yl]-2-oxopropanoate isomerase (bacB, K19547).
3) 3-[(1E,4R)-4-Hydroxycyclohex-2-en-1-ylidene]-2-oxopropanoate => (3E)-3-[(1R,5R,6S)-5-Hydroxy-7-oxabicyclo[4.1.0]heptan-2-ylidene]-2-oxopropanoate. 3-[(1E,4R)-4-Hydroxycyclohex-2-en-1-ylidene]-2-oxopropanoate <=> (3E)-3-[(1R,5R,6S)-5-Hydroxy-7-oxabicyclo[4.1.0]heptan-2-ylidene]-2-oxopropanoate (R11066).
4) (3E)-3-[(1R,5R,6S)-5-Hydroxy-7-oxabicyclo[4.1.0]heptan-2-ylidene]-2-oxopropanoate => 3-[(1R,2S,5R,6S)-5-Hydroxy-7-oxabicyclo[4.1.0]heptan-2-yl]-2-oxopropanoate. (3E)-3-[(1R,5R,6S)-5-Hydroxy-7-oxabicyclo[4.1.0]heptan-2-ylidene]-2-oxopropanoate + NADH + H+ <=> 3-[(1R,2S,5R,6S)-5-Hydroxy-7-oxabicyclo[4.1.0]heptan-2-yl]-2-oxopropanoate + NAD+ (R11067); catalysed by bacilysin biosynthesis oxidoreductase BacG (bacG, K19550).
5) 3-[(1R,2S,5R,6S)-5-Hydroxy-7-oxabicyclo[4.1.0]heptan-2-yl]-2-oxopropanoate => L-Dihydroanticapsin. 3-[(1R,2S,5R,6S)-5-Hydroxy-7-oxabicyclo[4.1.0]heptan-2-yl]-2-oxopropanoate + L-Phenylalanine <=> L-Dihydroanticapsin + Phenylpyruvate (R11068); catalysed by bacilysin biosynthesis transaminase BacF (bacF, K19549).
6) L-Dihydroanticapsin => L-Anticapsin. L-Dihydroanticapsin + NAD+ <=> L-Anticapsin + NADH + H+ (R10917, EC 1.1.1.385); catalysed by dihydroanticapsin dehydrogenase (bacC, K19548).
7) L-Anticapsin => Bacilysin. L-Anticapsin + L-Alanine + ATP <=> Bacilysin + Orthophosphate + ADP (R11064, EC 6.3.2.49); catalysed by L-alanine-L-anticapsin ligase (bacD, K13037).

Required orthologs, block by block:
1) prephenate decarboxylase (bacA, K19546)
2) 3-[(4R)-4-hydroxycyclohexa-1,5-dien-1-yl]-2-oxopropanoate isomerase (bacB, K19547)
3) bacilysin biosynthesis oxidoreductase BacG (bacG, K19550)
4) bacilysin biosynthesis transaminase BacF (bacF, K19549)
5) dihydroanticapsin dehydrogenase (bacC, K19548)
6) L-alanine-L-anticapsin ligase (bacD, K13037)

Logical definition:
K19546 K19547 K19550 K19549 K19548 K13037

Organisms with the complete set:
65 genomes: Bacteria 65
Including Bacillus subtilis subsp. subtilis 168

Pathways:
Biosynthesis of various antibiotics (map00998)
Metabolic pathways (map01100)
Biosynthesis of secondary metabolites (map01110)

References:
Ozcengiz G and Ogulur I. Biochemistry, genetics and regulation of bacilysin biosynthesis and its significance more than an antibiotic. N Biotechnol 32:612-9 (2015) doi:10.1016/j.nbt.2015.01.006
Mahlstedt SA and Walsh CT. Investigation of anticapsin biosynthesis reveals a four-enzyme pathway to tetrahydrotyrosine in Bacillus subtilis. Biochemistry 49:912-23 (2010) doi:10.1021/bi9021186
Steinborn G et al. bac genes for recombinant bacilysin and anticapsin production in Bacillus host strains. Arch Microbiol 183:71-9 (2005) doi:10.1007/s00203-004-0743-8
